MIR7702 (Homo sapiens): relations recorded in Comparative Toxicogenomics Database

MIR7702 is affected by decabromodiphenyl ether [PMID 34166751].